Organism: Gallus gallus
Source: miRTarBase
Content: experimentally tested microRNA to target interactions; genes are those of the organism named

Repressed targets with strong evidence (1):
- GHR (growth hormone receptor): Luciferase reporter assay, qRT-PCR; PMID 26193261

microRNA: gga-miR-146b-3p
